# PPME1 (protein phosphatase methylesterase 1)

Organism: Homo sapiens
Source: PhosphoSitePlus regulatory sites

Modified sites with a known effect (1):
- S15 phosphorylation: MHLGRLPsRPPLPGS | function: enzymatic activity, induced | PMID 24841198

Protein type: DEMETHYLASE; EC 3.1.1.89; Hydrolase; Motility/polarity/chemotaxis; Protein phosphatase, regulatory subunit
UniProt: Q9Y570
